Organism: Mus musculus
Assembly: Heteropentamer

Components:
1. Rfc1 (Replication factor C subunit 1, UniProt P35601), 1 copy
2. Rfc3 (Replication factor C subunit 3, UniProt Q8R323), 1 copy
3. Rfc4 (Replication factor C subunit 4, UniProt Q99J62), 1 copy
4. Rfc5 (Replication factor C subunit 5, UniProt Q9D0F6), 1 copy
5. Rfc2 (Replication factor C subunit 2, UniProt Q9WUK4), 1 copy

Evidence: biological system reconstruction evidence based on orthology evidence used in manual assertion (ECO:0005544)
References: PMID 15952889

Complex: DNA replication factor C complex
Complex Portal accession: CPX-472
Also called: RFC; RFC complex; Activator 1 complex; RFC Heteropentamer

DNA-dependent ATPase that functions with PCNA (CPX-541) to confer processivity on DNA polymerase delta. RFC uses the energy of ATP binding and hydrolysis to recruit PCNA to DNA, break one clamp interface, and topologically link the clamp to primed template DNA during the duplication of chromosomal DNA prior to cell division. After loading PCNA, RFC then dissociates, allowing PCNA to function with Pol-delta RFC consists of five subunits in a spiral arrangement, each subunit being AAA+ family proteins, and the complex contains four ATP sites located at subunit interfaces. A cavity exists in the center of this protein spiral that accommodates double-stranded DNA. Conserved polar and positively charged residues line the cavity and interact with DNA. There is a gap between two subunits, RFC1 and RFC5, which may provide an exit path for single-stranded DNA from the central cavity.

Gene Ontology: DNA clamp loader activity (GO:0003689); DNA-templated DNA replication (GO:0006261); ATP binding (GO:0005524); DNA replication factor C complex (GO:0005663)